Ortholog: sorbose PTS system EIIC component
KEGG ortholog K02814
Symbol: sorA, sorC

## Reactions catalysed
* Protein N(pi)-phospho-L-histidine + L-Sorbose <=> Protein histidine + Sorbose 1-phosphate (R04076)

## Pathways
* Fructose and mannose metabolism (map00051)
* Metabolic pathways (map01100)
* Phosphotransferase system (PTS) (map02060)

## Functional classification
* KEGG Orthology (KO) > Brite Hierarchies > Protein families: signaling and cellular processes > Transporters
* Transporters > Phosphotransferase system (PTS) > Enzyme II > Sorbose-specific II component

## Cross-references
* COG: COG3715
* GO: 0008982
* TC: 4.A.6.1.3 4.A.6.1.26

## References
* Yebra MJ et al. Genetics of L-sorbose transport and metabolism in Lactobacillus casei. J Bacteriol 182:155-63 (2000) doi:10.1128/JB.182.1.155-163.2000
